Caption: NSAIDs deliver effective analgesia through inhibition of the cyclooxygenase enzyme family, which pushes inflammation down the 5-lipoxygenase pathway, which ultimately results in upregulation of matrix metalloproteinases (MMPs) that can digest the stroma and cause melt formation. Steroids inhibit phospholipase A2, the enzyme above both COX and 5-lipoxygenase in the inflammation cascade. From a mechanistic perspective, steroid use may prevent melting that occasionally occurs with topical NSAID use. 5-HPETE: arachidonic acid 5-hydroperoxide; MMP: matrix metalloproteinase; NSAID: non-steroidal anti-inflammatory drug; PG: prostaglandin.
Paper: A New Postoperative Regimen after CXL and PRK Using Topical NSAID and Steroids on the Open Ocular Surface. Farhad Hafezi, et al. J Clin Med. 2022 Jul;11(14):4109. PMC9315572, F1
Pathway figure: New Postoperative Regimen after CXL and PRK Using Topical NSAID and Steroids on the Open Ocular Surface
